# SNIP1 mutation
KEGG variant 79753v1, Homo sapiens
Type: Loss of function
Gene: SNIP1  smad nuclear-interacting protein 1

[Variations]
  mutations; OmimVar: 608241

[Networks]
  Spliceosome (nt06547)

[Diseases]
  Neurodevelopmental disorder with hypotonia, craniofacial abnormalities, and seizures (H03019)

[References]
  Puffenberger EG et al. Genetic mapping and exome sequencing identify variants associated with five novel diseases. PLoS One 7:e28936 (2012) doi:10.1371/journal.pone.0028936
